Equation: a (3R,4R)-4,2'-dihydroxyisoflavan + NADP(+) = a (3R)-2'-hydroxyisoflavanone + NADPH + H(+)
Left side:
- a (3R,4R)-4,2'-dihydroxyisoflavan [(3R,4R)-4,2'-dihydroxyisoflavans]: CHEBI:140181; formula C15H4O3R10, charge 0; SMILES *c1c(*)c(*)c([C@]2(*)C(*)Oc3c(*)c(*)c(*)c(*)c3[C@@H]2O)c(O)c1*
- NADP(+) [NADP(3−)]: CHEBI:58349; formula C21H25N7O17P3, charge -3; SMILES NC(=O)c1ccc[n+]([C@@H]2O[C@H](COP(=O)([O-])OP(=O)([O-])OC[C@H]3O[C@@H](n4cnc5c(N)ncnc54)[C@H](OP(=O)([O-])[O-])[C@@H]3O)[C@@H](O)[C@H]2O)c1
Right side:
- a (3R)-2'-hydroxyisoflavanone [(3R)-2'-hydroxyisoflavanones]: CHEBI:140183; formula C15H2O3R10, charge 0; SMILES *c1c(*)c(*)c([C@@]2(*)C(=O)c3c(*)c(*)c(*)c(*)c3OC2*)c(O)c1*
- NADPH [NADPH(4−)]: CHEBI:57783; formula C21H26N7O17P3, charge -4; SMILES NC(=O)C1=CN([C@@H]2O[C@H](COP(=O)([O-])OP(=O)([O-])OC[C@H]3O[C@@H](n4cnc5c(N)ncnc54)[C@H](OP(=O)([O-])[O-])[C@@H]3O)[C@@H](O)[C@H]2O)C=CC1
- H(+) [hydron]: CHEBI:15378; formula H, charge 1; SMILES [H+]
Reaction SMILES (left to right): *C1=C(*)C(*)=C([C@]2(*)C(*)OC3=C(C(*)=C(*)C(*)=C3*)[C@@H]2O)C(O)=C1*.NC(=O)C1=CC=C[N+]([C@@H]2O[C@H](COP(=O)([O-])OP(=O)([O-])OC[C@H]3O[C@@H](N4C=NC5=C4N=CN=C5N)[C@H](OP(=O)([O-])[O-])[C@@H]3O)[C@@H](O)[C@H]2O)=C1>>*C1=C(*)C(*)=C([C@@]2(*)C(=O)C3=C(OC2*)C(*)=C(*)C(*)=C3*)C(O)=C1*.NC(=O)C1=CN([C@@H]2O[C@H](COP(=O)([O-])OP(=O)([O-])OC[C@H]3O[C@@H](N4C=NC5=C4N=CN=C5N)[C@H](OP(=O)([O-])[O-])[C@@H]3O)[C@@H](O)[C@H]2O)C=CC1.[H+]
Status: approved, chemically balanced.
Specific form of: a secondary alcohol + NADP(+) = a ketone + NADPH + H(+) (RHEA:19257)
General form of 1 reaction(s):
- (3R,4R)-7,2'-dihydroxy-4'-methoxyisoflavanol + NADP(+) = (3R)-vestitone + NADPH + H(+) (RHEA:35403)

Enzymes curated in Swiss-Prot (1 proteins, 1 organisms):
- Medicago sativa (Alfalfa): (Q40316; experimental; PMID:7625843, PMID:8071365)

Literature: PMID:7625843, PMID:17433362, PMID:7805842, PMID:8071365

Enzyme classification: EC 1.1.1.348, (3R)-2'-hydroxyisoflavanone reductase
Gene Ontology function: GO:0140860 (3R)-2'-hydroxyisoflavanone reductase (NADP+) activity
Cross-references: MetaCyc RXN-18747; KEGG R11877
Rhea entry RHEA:56284.
